PAR2signaling from apical and basolateral surfaces
Apical and basolateral pools of proteinase-activated receptor-2 direct distinct signaling events in the intestinal epithelium. Chang Lau, et al. Am J Physiol Cell Physiol. 2011 Jan;300(1):C113-C123. PMC3023197, F8

Model for PAR2signaling from apical and basolateral surfaces. Apical and basolateral PAR2 would be accessible to different proteolytic agonists, leading to distinct responses. Activation of both PAR2 pools leads to activation of traditional Gαq (which leads to phosphatidylinositol 4,5-bisphosphate hydrolysis into inositol triphosphate and diacylglycerol), mobilization of intracellular Ca2+, and activation of PKC. ERK1/2 activation by basolateral PAR2 is mediated by both the Gαq-dependent pathway and a β-arrestin-dependent pathway but is independent of PKC; the majority of ERK1/2 activated by this pathway does not translocate to the nucleus. PAR2 activated at the apical surface activates ERK1/2 and requires typical Gαq-dependent signals such as Ca2+ and PKC, but it does not require β-arrestins. Basolateral but not apical PAR2 is capable of promoting AP-1 activation, which may occur indirectly via phosphorylation of a cytoplasmic protein kinase, such as p90Rsk. Transcriptional targets of apical PAR2 have not yet been identified but likely involve nuclear ERK1/2. Basolateral but not apical PAR2 stimulated short-circuit current changes, which have been reported to involve Ca2+, ERK1/2, and transactivation of EGF receptor. Basolateral but not apical PAR2 also activates cofilin via a β-arrestin-dependent-pathway, leading to generation of free actin barbed ends at tight junctions (TJ).

Text mining of the figure suggests these Homo sapiens genes: PRKCZ, FOSL1, TAP1, TPSD1, FOSL2, CFL2, FOSB, GPR162, PRKCG, DSTN, CFL1, JUND, PRKCA, PRKCD, FOS, PRKCE, PRKCI, JUN, JUNB, PRKCQ, MAPK1, TPSAB1, PRKCB, TPSB2, TPSG1, PRKCH, PRKD3, MAPK3
